tyrosinase-related protein 1
KEGG ortholog K00506
Symbol: TYRP1
EC: 1.14.18.-

[Reactions catalysed]
  2 5,6-Dihydroxyindole-2-carboxylate + Oxygen <=> 2 5,6-Indolequinone-2-carboxylic acid + 2 H2O (R08965)

[Pathways]
  Tyrosine metabolism (map00350)
  Metabolic pathways (map01100)
  Melanogenesis (map04916)

[Diseases]
  Oculocutaneous albinism (H00168)

[Functional classification]
  KEGG Orthology (KO) > Brite Hierarchies > Protein families: signaling and cellular processes > Exosome
  Exosome > Exosomal proteins > Exosomal proteins of melanoma cells

[Genes in model organisms]
  Homo sapiens (human): TYRP1
  Mus musculus (house mouse): Tyrp1
  Rattus norvegicus (rat): Tyrp1
  Danio rerio (zebrafish): tyrp1a, tyrp1b

[References]
  Kobayashi T et al. Tyrosinase related protein 1 (TRP1) functions as a DHICA oxidase in melanin biosynthesis. EMBO J 13:5818-25 (1994) PMID:7813420
